Taco1 (MGI:MGI:1917457)
Organism: Mus musculus
Type: Gene Ontology causal activity model

Annotated activities:
- Taco1 has mRNA binding [PMID 27319982]
- Taco1 has mitochondrial ribosome binding [PMID 27319982]
- Taco1 acts causally upstream of or within regulation of cytochrome-c oxidase activity [PMID 27319982]
- Taco1 acts causally upstream of or within motor learning [PMID 27319982]
- Taco1 acts causally upstream of or within mitochondrial respiratory chain complex IV assembly (occurs in mitochondrion; occurs in heart) [PMID 27319982]
- Taco1 acts causally upstream of or within mitochondrial respiratory chain complex IV assembly (occurs in mitochondrion; occurs in liver) [PMID 27319982]
- Taco1 acts causally upstream of or within regulation of mitochondrial translation (input mt-Co1) [PMID 27319982]
- Taco1 has protein binding; input Mrps27 [PMID 27319982]
- Taco1 has protein binding; input Mrpl44 [PMID 27319982]
- Taco1 has rRNA binding [PMID 27319982]
Other statements:
- Taco1 (located in mitochondrion (part of brain)) [PMID 14651853]
- Taco1 (located in mitochondrion (part of heart)) [PMID 14651853]
- Taco1 (located in mitochondrion (part of liver)) [PMID 14651853]
- Taco1 (located in mitochondrion (part of metanephros)) [PMID 14651853]
- Taco1 (located in mitochondrion) [PMID 18614015]